MNXR118476: reaction in the MetaNetX namespace

Reaction: S-methyl-1-thio-D-xylulose 5-phosphate + a reduced two electron carrier = 1-deoxy-D-xylulose 5-phosphate + methanethiol + Acceptor
Not balanced or not checked.
Compounds:
- S-methyl-1-thio-D-xylulose 5-phosphate (MNXM114435; chebi:141466), C6H11O7PS, charge -2, SMILES CSCC(=O)[C@@H](O)[C@H](O)COP(=O)([O-])[O-]
- a reduced two electron carrier (MNXM36; metacycM:Donor-H2), H4*, charge 0, SMILES [H][*]([H])([H])[H]
- 1-deoxy-D-xylulose 5-phosphate (MNXM622; chebi:57792), C5H9O7P, charge -2, SMILES CC(=O)[C@@H](O)[C@H](O)COP(=O)([O-])[O-]
- methanethiol (MNXM652; chebi:16007), CH4S, charge 0, SMILES [H]SC([H])([H])[H]
- Acceptor (MNXM8975; keggC:C00028)

The same reaction in each source database:
- ModelSEED rxn47044: Donor-H2 + 1-(methylsulfanyl)xylulose 5-phosphate = MTTL + 1-deoxy-D-xylulose5-phosphate + Acceptor
